A KEGG ortholog group

Pathways:
  Cholesterol metabolism (map04979)

Functional classification:
  KEGG Orthology (KO) > Brite Hierarchies > Protein families: metabolism > Peptidases and inhibitors
  Peptidases and inhibitors > Serine peptidases > Family S1: chymotrypsin family

The ortholog described above: apolipoprotein(a)
KEGG ortholog K09644
Symbol: LPA
EC: 3.4.21.-

Genes in model organisms:
  Homo sapiens (human): LPA

Cross-references:
  GO: 0034185

References:
  Salonen EM et al. Lipoprotein(a) binds to fibronectin and has serine proteinase activity capable of cleaving it. EMBO J 8:4035-40 (1989) PMID:2531657
  McLean JW et al. cDNA sequence of human apolipoprotein(a) is homologous to plasminogen. Nature 330:132-7 (1987) PMID:3670400
